# GHRH
Type: peptide

Targets:
- GHRH receptor [GHRHR] (agonist; human)
- VPAC1 receptor [VIPR1] (agonist; pKi 6.2; human; PMID 8791009)